Ortholog: phospholipase A-2-activating protein
KEGG ortholog K14018
Symbol: PLAA, DOA1, UFD3

Pathways:
* Protein processing in endoplasmic reticulum (map04141)

Diseases:
* Neurodevelopmental disorder with microcephaly (H02461)

Genes in model organisms:
* Homo sapiens (human): PLAA
* Mus musculus (house mouse): Plaa
* Drosophila melanogaster (fruit fly): Plap
* Caenorhabditis elegans (nematode): ufd-3
* Saccharomyces cerevisiae (budding yeast): DOA1
* Arabidopsis thaliana (thale cress): AT3G18860
* Rattus norvegicus (rat): Plaa
* Danio rerio (zebrafish): plaa
* Schizosaccharomyces pombe (fission yeast): lub1
* Oryza sativa japonica (Japanese rice): 4342300

References:
* Qiu L et al. Structure and function of the PLAA/Ufd3-p97/Cdc48 complex. J Biol Chem 285:365-72 (2010) doi:10.1074/jbc.M109.044685
* Russell NS and Wilkinson KD. Identification of a novel 29-linked polyubiquitin binding protein, Ufd3, using polyubiquitin chain analogues. Biochemistry 43:4844-54 (2004) doi:10.1021/bi035626r
